Class: voltage-gated ion channel

Ligands:
1. Approved drug: diltiazem (channel blocker; pIC50 4.0; mouse; PMID 14744918)
2. Approved drug: verapamil (channel blocker; mouse; PMID 14744918)
3. Approved drug: isradipine (gating inhibitor, antagonist; human; PMID 12853422)
4. Approved drug: isradipine (gating inhibitor, antagonist; pIC50 6.7; mouse; PMID 14744918)
5. Approved drug: nifedipine (gating inhibitor, antagonist; pIC50 6.0; human; PMID 14973233)
6. Approved drug: nimodipine (gating inhibitor, antagonist; pIC50 6.0; human)
7. Approved drug: nitrendipine (gating inhibitor, antagonist; pIC50 6.0; human)
8. (-)-(S)-BayK8644 (activator, non-selective; pEC50 7.8; human)
9. BAYK 8644 (activator; mouse; PMID 14744918)
10. BAYK 8644 (activator; human; PMID 12853422, 14973233, 16476079)
11. L-(cis)-diltiazem (gating inhibitor; pIC50 4.1; mouse; PMID 14744918)

Target: Cav1.4
Family: Voltage-gated calcium channels  (CaV)
Genes: human CACNA1F; mouse Cacna1f; rat Cacna1f